Organism: Plasmodium falciparum 3D7
Source: Malaria Parasite Metabolic Pathways (MPMP)

Roles in the map and the genes that fill them:
- ASK1: PF3D7_1436600 (cGMP-dependent protein kinase)
- a-tubulin: PF3D7_0422300 (alpha tubulin 2, transcript expression profile microgametocyte)
- a-tubulin: PF3D7_0903700 (alpha tubulin 1)
- b-tubulin: PF3D7_1008700 (tubulin beta chain)
- CRMP2: PF3D7_0718300 (cysteine repeat modular protein 2)
- EB1, microtubule-associated protein RP/EB family, putative: PF3D7_0307300 (microtubule-associated protein RP/EB family, putative)
- GSK-3b: PF3D7_0312400 (glycogen synthase kinase 3)
- JIP-1/3: PF3D7_0525800 (inner membrane complex protein 1g, putative)
- JNK1/2: PF3D7_1431500 (mitogen-activated protein kinase 1)
- KIF17: PF3D7_1245100 (kinesin-13, putative)
- KIF3: PF3D7_0111000 (kinesin-8b)
- Kinesin 1: PF3D7_1211000 (kinesin-x3, putative)
- kinesin heavy chain: PF3D7_0111000 (kinesin-8b)
- Kinesin heavy chain: PF3D7_0317500 (kinesin-5)
- kinesin heavy chain: PF3D7_0724900 (kinesin-20, putative)
- kinesin heavy chain: PF3D7_1211000 (kinesin-x3, putative)
- kinesin heavy chain: PF3D7_1245600 (kinesin-15, putative)
- kinesin light & intermediate chain: PF3D7_0319400 (kinesin-8x)
- kinesin light & intermediate chain: PF3D7_0806600 (kinesin-like protein, putative)
- kinesin light & intermediate chain: PF3D7_1020200 (conserved Plasmodium protein, unknown function)
- kinesin light & intermediate chain: PF3D7_1146700 (kinesin-x4, putative)
- kinesin light & intermediate chain: PF3D7_1245100 (kinesin-13, putative)
- MEKK1: PF3D7_1337800 (calcium-dependent protein kinase 5, CDPK5)
- MKK4/7: PF3D7_0610600 (calcium-dependent protein kinase 2)
- MLK/DLK: PF3D7_1246900 (RAC-beta serine/threonine protein kinase)
- rho GTPase-activating protein: PF3D7_1007200 (rho GTPase-activating protein, putative)

Pathway name: Control of microtubule assembly

Category: Cell-Cell Interactions > Motility
